A mathematical model


Rules and equations
- d(ATbl)/dt = Qb * (CTbf - CTblf) + Qp * (CTpf - CTbl) + Ql * (CTlf - CTbl) + Qt * (1 - ts) * (CTtv - CTblf) + k2T
- d(ADbl)/dt = Qbt * (CDbf - CDblf) + Qp * (CDpf - CDblf) + Ql * (CDlf - CDbl)
- d(CT_A)/dt = kTA_on * CTblf * CAf - kTA_off * CT_A
- d(CD_A)/dt = kDA_on * CDblf * CAf - kDA_off * CD_A
- d(ATl)/dt = Ql * (CTbl - CTlf) - (Vmax1 * CTlf / (km5alpha + CTlf) + k1T * ATl / PTl)
- d(ADl)/dt = Ql * (CDbl - CDlf) - (Vmax1 * CTlf / (km5alpha + CTlf) + k1D * ADl / PDl)
- d(ATif)/dt = Qt * (1 - ts) * (CTblf - CTif / PTif) + mu * (CTst / PTst - CTif) + k1T * CLH
- d(ATst)/dt = mu * (CTif - CTst / PTst)
- d(ATp)/dt = Qp * (CTbl - CTpf) - Vmax0 * CTpf / (km5alpha + CTpf)
- d(ADp)/dt = Qp * (CDbl - CDpf) - Vmax0 * CTpf / (km5alpha + CTpf)
- d(CT_R)/dt = kTR_on * CTpf * CRf - kTR_off * CT_R
- d(CD_R)/dt = kDR_on * CDpf * CRf - kDR_off * CD_R
- d(CDT)/dt = CT_R * kDT_on * CD_R - kDT_off * CDT
- d(CDD)/dt = CD_R * kDD_on * CD_R - kDD_off * CDD
- d(CTT)/dt = CT_R * kTT_on * CT_R - kTT_off * CTT
- d(CDD5a)/dt = kDNA_onDD5a * CDD * CDNA5af - kDNA_offDD5a * CDD5a
- d(CDDcd)/dt = kDNA_onDDcd * CDD * CDNAcdf - kDNA_offDDcd * CDDcd
- d(CDDsec)/dt = kDNA_onDDsec * CDD * CDNAsecf - kDNA_offDDsec * CDDsec
- d(CDDcp)/dt = kDNA_onDDcp * CDD * CDNAcpf - kDNA_offDDcp * CDDcp
- d(CDT5a)/dt = kDNA_onDT5a * CDT * CDNA5af - kDNA_offDT5a * CDT5a
- d(CDTcd)/dt = kDNA_onDTcd * CDT * CDNAcdf - kDNA_offDTcd * CDTcd
- d(CDTsec)/dt = kDNA_onDTsec * CDT * CDNAsecf - kDNA_offDTsec * CDTsec
- d(CDTcp)/dt = kDNA_onDTcp * CDT * CDNAcpf - kDNA_offDTcp * CDTcp
- d(CTT5a)/dt = kDNA_onTT5a * CTT * CDNA5af - kDNA_offTT5a * CTT5a
- d(CTTcd)/dt = kDNA_onTTcd * CTT * CDNAcdf - kDNA_offTTcd * CTTcd
- d(CTTsec)/dt = kDNA_onTTsec * CTT * CDNAsecf - kDNA_offTTsec * CTTsec
- d(CTTcp)/dt = kDNA_onTTcp * CTT * CDNAcpf - kDNA_offTTcp * CTTcp
- d(ATb)/dt = Qb * (CTblf - CTb / PTb)
- d(ADb)/dt = Qbt * (CDblf - CDb / PDb)
- d(ALH)/dt = {A - kLH4 * ALH if A > B; otherwise B - kLH4 * ALH}
- d(AR)/dt = k1R - keR * CRf
- d(VPC1)/dt = VPC1 / VPC1b * kcpl * DNAocp - kcd1 * (1 - DNAocd) * VPC1
- d(VPL1)/dt = VPC1 / VPC1b * ksec * DNAosec - kflo * VPL1
- CTblf = CTbl - CT_A
- CDblf = CDbl - CD_A
- CAf = CA - (CT_A + CD_A)
- CTlf = CTl / PTl
- CDlf = CDl / PDl
- CTtv = CTif / PTif
- CTpf = (CTp - (CT_R + 2 * CTT + CDT + T)) / (1 + NTp)
- T = CTTsec + CDTsec + CTT5a + CDT5a + CTTcd + CDTcd + CTTcp + CDTcp
- CDpf = (CDp - (CD_R + 2 * CDD + CDT + D)) / (1 + NDp)
- D = CDDsec + CDTsec + CDD5a + CDT5a + CDDcd + CDTcd + CDDcp + CDTcp
- CRf = CR - (CT_R + CD_R + 2 * (CTT + CDD + CDT) + 2 * (CDNAcdf + CDNAsecf + CDNAcpf + CDNA5af))
- CDNAcdf = CDNAcd - (CTTcd + CDDcd + CDTcd)
- CDNAsecf = CDNAsec - (CTTsec + CDDsec + CDTsec)
- CDNA5af = CDNA5a - (CTT5a + CDD5a + CDT5a)
- CDNAcpf = CDNAcp - (CTTcp + CDDcp + CDTcp)
- DNAocp = (CTTcp + CDDcp + CDTcp) / CDNAcp
- DNAosec = (CTTsec + CDDsec + CDTsec) / CDNAsec
- DNAocd = (CTTcd + CDDcd + CDTcd) / CDNAcd
- DNAo5a = (CTT5a + CDD5a + CDT5a) / CDNA5a
- A = (-kLH1) * (alpha_T * CTblf + alpha_D * CDblf) + kLH2
- B = kLH3
- CR = AR / Vp
- Qp = kQp * Vpc
- Vpc = VPC1 + VPC2
- Vmax = k5a * DNAo5a
- Vp = VPC1 + VPC2 + VPL1 + VPL2
- Qb = Qc - (Qp + Qt + Ql)
- Qbt = Qc - (Qp + Ql)
- CTbf = CTb / PTb
- CDbf = CDb / PDb

Parameters
ATbl = 0 nanomole; k2T = 0.17 nmol hr; ADbl = 0 nanomole; CT_A = 0 nM; kTA_on = 0.18 second order rate constant; kTA_off = 8131 first order rate constant; CD_A = 0 nM; kDA_on = 0.15 second order rate constant; kDA_off = 5407 first order rate constant; ATl = 0 nanomole; ADl = 0 nanomole; ATif = 0 nanomole
ATst = 0 nanomole; ATp = 0 nanomole; ADp = 0 nanomole; CT_R = 0 nM; kTR_on = 0.14 second order rate constant; kTR_off = 0.069 first order rate constant; CD_R = 0 nM; kDR_on = 0.053 second order rate constant; kDR_off = 0.018 first order rate constant; CDT = 0 nM; kDT_on = 0.14 second order rate constant; kDT_off = 3.13 first order rate constant
CDD = 0 nM; kDD_on = 0.14 second order rate constant; kDD_off = 3.13 first order rate constant; CTT = 0 nM; kTT_on = 0.14 second order rate constant; kTT_off = 3.13 first order rate constant; CDD5a = 0 nM; kDNA_onDD5a = 0.14 second order rate constant; kDNA_offDD5a = 0.07 first order rate constant; CDDcd = 0 nM; kDNA_onDDcd = 0.14 second order rate constant; kDNA_offDDcd = 0.1 first order rate constant
CDDsec = 0 nM; kDNA_onDDsec = 0.14 second order rate constant; kDNA_offDDsec = 0.2 first order rate constant; CDDcp = 0 nM; kDNA_onDDcp = 0.14 second order rate constant; kDNA_offDDcp = 0.7 first order rate constant; CDT5a = 0 nM; kDNA_onDT5a = 0.14 second order rate constant; kDNA_offDT5a = 0.56 first order rate constant; CDTcd = 0 nM; kDNA_onDTcd = 0.14 second order rate constant; kDNA_offDTcd = 0.8 first order rate constant
CDTsec = 0 nM; kDNA_onDTsec = 0.14 second order rate constant; kDNA_offDTsec = 1.6 first order rate constant; CDTcp = 0 nM; kDNA_onDTcp = 0.14 second order rate constant; kDNA_offDTcp = 5.6 first order rate constant; CTT5a = 0 nM; kDNA_onTT5a = 0.14 second order rate constant; kDNA_offTT5a = 0.84 first order rate constant; CTTcd = 0 nM; kDNA_onTTcd = 0.14 second order rate constant; kDNA_offTTcd = 1.2 first order rate constant
CTTsec = 0 nM; kDNA_onTTsec = 0.14 second order rate constant; kDNA_offTTsec = 2.4 first order rate constant; CTTcp = 0 nM; kDNA_onTTcp = 0.14 second order rate constant; kDNA_offTTcp = 8.4 first order rate constant; NTp = 0.79; NDp = 1; ATb = 0 nanomole; ADb = 0 nanomole; ALH = 0 nanomole; kLH1 = 0.13 l hr
kLH2 = 0.026 nmol hr; kLH3 = 0.000168 nmol hr; kLH4 = 0.8 first order rate constant; alpha_T = 0.25; alpha_D = 0.75; AR = 0 nanomole; k1R = 68.15 nmol hr; keR = 71.9 l hr; kQp = 73.84 first order rate constant; k5a = 3.02 nmol hr; VPC1 = 0 litre; kcpl = 1.17e-07 kg hr
kcd1 = 0.014 first order rate constant; VPL1 = 0 litre; ksec = 8.44e-06 kg hr; kflo = 0.043 first order rate constant; Ql = 1.06 l hr; Qt = 0.061 l hr; Qc = 6.08 l hr; k1T = 87.93 first order rate constant; k1D = 77.2 first order rate constant; km5alpha = 40 nM; ts = 0.56; mu = 1000 l hr
Vmax1 = 3.65; Vmax0 = 2.89; PTif = 1.96; PTst = 1; PTl = 2.75; PDl = 2; PTb = 1; PDb = 0.62; CTbl = 7.6 nM; CDbl = 0.59 nM; CA = 500000 nM; CTl = 9.92 nM
CDl = 0.92 nM; CTst = 307.29 nM; CLH = 0.104 nanomole; CTif = 307.29 nM; CDNAcd = 0.075 nM; CDNAsec = 0.075 nM; CDNAcp = 0.075 nM; CDNA5a = 0.075 nM; CTb = 0.6275 nM; CDb = 0.019884 nM; VPC1b = 0.0001 kg; VPC2 = 5.08e-05 litre
VPL2 = 3.08e-06 litre; CTp = 11.38 nM; CDp = 52.46 nM

This is Potter2006_AndrogenicRegulation (BioModels MODEL8684444027).

Publication: PMID 16757547

This a model from the article:
Mathematical model for the androgenic regulation of the prostate in intact and castrated adult male rats.
Potter LK, Zager MG, Barton HA. Am J Physiol Endocrinol Metab. 2006:91(5):E952-64. 16757547 ,
Abstract:
The testicular-hypothalamic-pituitary axis regulates male reproductive system functions. Understanding these regulatory mechanisms is important for assessing the reproductive effects of environmental and pharmaceutical androgenic and antiandrogenic compounds. A mathematical model for the dynamics of androgenic synthesis, transport, metabolism, and regulation of the adult rodent ventral prostate was developed on the basis of a model by Barton and Anderson (1997). The model describes the systemic and local kinetics of testosterone (T), 5alpha-dihydrotestosterone (DHT), and luteinizing hormone (LH), with metabolism of T to DHT by 5alpha-reductase in liver and prostate. Also included are feedback loops for the positive regulation of T synthesis by LH and negative regulation of LH by T and DHT. The model simulates maintenance of the prostate as a function of hormone concentrations and androgen receptor (AR)-mediated signal transduction. The regulatory processes involved in prostate size and function include cell proliferation, apoptosis, fluid production, and 5alpha-reductase activity. Each process is controlled through the occupancy of a representative gene by androgen-AR dimers. The model simulates prostate dynamics for intact, castrated, and intravenous T-injected rats. After calibration, the model accurately captures the castration-induced regression of the prostate compared with experimental data that show that the prostate regresses to approximately 17 and 5% of its intact weight at 14 and 30 days postcastration, respectively. The model also accurately predicts serum T and AR levels following castration compared with data. This model provides a framework for quantifying the kinetics and effects of environmental and pharmaceutical endocrine active compounds on the prostate.
This model was taken from the CellML repository and automatically converted to SBML.
The original model was: Potter, Zager, Barton (2006) - version03
The original CellML model was created by:
Lloyd, Catherine, May
The University of Auckland
Auckland Bioengineering Institute